Pathway figure: Metabolome and transcriptome association analysis revealed key factors involved in melatonin mediated cadmium-stress tolerance in cotton
Paper: Metabolome and transcriptome association analysis revealed key factors involved in melatonin mediated cadmium-stress tolerance in cotton. Ling Li, et al. Front Plant Sci. 2022;13:995205. PMC9530903, F6
Text mining of the figure suggests these Homo sapiens genes: BCKDHA, DBT, IVD, DLD, HIBADH, ALDH6A1, AGXT2

Caption: The DEGs and DAMs involved in the pathway of valine, leucine and isoleucine degradation in response to Cd stress and the addition of MT. BCAT, branched-chain amino acid aminotransferase; BCKDHA, 2-oxoisovalerate dehydrogenase E1 component alpha subunit; DLD, dihydrolipoamide dehydrogenase; DBT, 2-oxoisovalerate dehydrogenase E2 component (dihydrolipoyl transacylase); IVD, isovaleryl-CoA dehydrogenase; ECHA, enoyl-CoA hydratase; MCCC, 3-methylcrotonyl-CoA carboxylase alpha subunit; ACAT, acetyl-CoA C-acetyltransferase; HMGCS, hydroxymethylglutaryl-CoA synthase; HIBCH, 3-hydroxyisobutyryl-CoA hydrolase; HIBADH, 3-hydroxyisobutyrate dehydrogenase; AGXT2, alanine-glyoxylate transaminase/(R)-3-amino-2- methylpropionate-pyruvate transaminase; ALDH, aldehyde dehydrogenase (NAD+); ALDH6A1, malonate-semialdehyde dehydrogenase (acetylating)/methylmalonate-semialdehyde dehydrogenase; ACAA, acetyl-CoA acyltransferase. The blue pattern represents the DEGs or DEGs that changed under Cd stress and the addition of MT. The rectangle is divided into three equal parts (the left of rectangle represents DEGs or DEMs in CK vs T1, the middle of rectangle represents DEGs or DEMs in CK vs T2, the right of rectangle represents DEGs or DEMs in CK vs T3). The color in the rectangle represents the DEGs or DEMs are regulated under Cd stress and the addition of MT (red indicates up-regulation, green indicates down-regulation, blue indicates both up-regulation and down-regulation, white indicates neither up-regulation nor down-regulation).
